Pathway figure: The systemic lupus erythematosus pathway in which HLA-DPB1, HIST1H4J, HIST1H2BO, H3F3C, H2AFY, H3F3A, HIST2H3D, HIST1H4D, HIST2H4B, HIST1H2BL and HIST1H4K are involved
Paper: Genomic expression profiling and bioinformatics analysis of pancreatic cancer. DONG-YAN HAN, et al. Mol Med Rep. 2015 Sep;12(3):4133-4140. PMC4526101, F2
Candidate Homo sapiens genes, from OCR of the figure and alias matching: MAL, C2, SARNP, TOE1, CS, BCR, APC, TH, IL10

Caption: Schematic of the systemic lupus erythematosus pathway in which HLA-DPB1, HIST1H4J, HIST1H2BO, H3F3C, H2AFY, H3F3A, HIST2H3D, HIST1H4D, HIST2H4B, HIST1H2BL and HIST1H4K are involved. IgG, immunoglobulin G; UV, ultraviolet; TCR, T-cell receptor; BCR, B-cell receptor; Fcyr, Fc receptor for IgG.
